Phospholipid metabolism in Shewanella denitrificans (strain OS217 / ATCC BAA-1090 / DSM 15013)

Class: Lipid metabolism

Member: Phosphate acyltransferase, gene plsX (Sden_2296), UniProt Q12LV0, EC 2.3.1.274
  a fatty acyl-[ACP] + phosphate = an acyl phosphate + holo-[ACP] [RHEA:42292]
  Location: Cytoplasm
  Function: Catalyzes the reversible formation of acyl-phosphate (acyl-PO(4)) from acyl-[acyl-carrier-protein] (acyl-ACP). This enzyme utilizes acyl-ACP as fatty acyl donor, but not acyl-CoA.
  Evidence for the pathway: by sequence model
Member: Glycerol-3-phosphate acyltransferase, gene plsY (Sden_2829), UniProt Q12KB8, EC 2.3.1.275
  an acyl phosphate + sn-glycerol 3-phosphate = a 1-acyl-sn-glycero-3-phosphate + phosphate [RHEA:34075]
  Location: Cell inner membrane; Multi-pass membrane protein
  Evidence for the pathway: by sequence model
